Relations of Homo sapiens DPAGT1 in HumanCyc, through Pathway Commons
Pathway Commons derived these pairs by rule from the database's reactions. Any PMIDs belong to those reactions, and may not test the pair.

DPAGT1 catalyses a step that follows the step catalysed by ALG10; ALG12; ALG3; ALG6; ALG8; ALG9; DOLK [PMID 9451016, 12213788, 12872255, 17273964, 22492991, 22742743]; DOLPP1 [PMID 6243292, 9451016, 12872255, 22492991, 22742743]; SLC35A3; SLC35B4; SLC35D2 [PMID 15082721, 15607426]; UAP1 [PMID 8025165, 9451016, 9603950, 11707391, 12872255, 22492991 and 1 more].
DPAGT1 catalyses a step that precedes the step catalysed by ALG13 [PMID 9451016, 12872255, 16100110, 22742743, 23404334]; CMPK1 [PMID 10462544, 11912132]; CMPK2; UCKL1.
DPAGT1 controls consumption of UDP-N-acetyl-alpha-D-glucosamine(2-) [PMID 9451016, 12872255, 22492991, 22742743]; dolichyl phosphate.
DPAGT1 controls production of N-acetyl-D-glucosaminyldiphosphodolichol [PMID 9451016, 12872255, 22742743]; uridine 5'-monophosphate(2-) [PMID 9451016, 12872255, 22742743].